Reaction: 1,2-dihydroxy-5-(methylsulfanyl)pent-1-en-3-one + O2 = 2 H(+) + 4-methylsulfanyl-2-oxobutanoate + formate
Mass and charge balanced.
Compounds:
- 1,2-dihydroxy-5-(methylsulfanyl)pent-1-en-3-one (MNXM1369793; chebi:49252), C6H10O3S, charge 0, SMILES CSCCC(=O)/C(O)=C/O
- O2 (MNXM735438; chebi:15379), O2, charge 0, SMILES O=O
- H(+) (MNXM1; mnx:PROTON), H, charge 1, SMILES [H+]
- 4-methylsulfanyl-2-oxobutanoate (MNXM276; chebi:16723), C5H7O3S, charge -1, SMILES CSCCC(=O)C(=O)[O-]
- formate (MNXM39; chebi:15740), CHO2, charge -1, SMILES [H]C(=O)[O-]

The same reaction in each source database:
- BiGG: Formate + H+ + 2-keto-4-methylthiobutyrate = O2 O2 + 1,2-Dihydroxy-5-(methylthio)pent-1-en-3-one
- BiGG: Formate + 2 H+ + 2-keto-4-methylthiobutyrate = O2 O2 + 1,2-Dihydroxy-5-(methylthio)pent-1-en-3-one
- BiGG: Formate + H+ + 4-Methylthio-2-oxobutanoate = O2 O2 + 1,2-Dihydroxy-5-(methylthio)pent-1-en-3-one
- BiGG: Formate + 2-keto-4-methylthiobutyrate = O2 O2 + 1 2 dihydroxy 3 keto 5 methylthiopentene C6H8O3S
- BiGG: Formate + 2 H+ + 2-keto-4-methylthiobutyrate = O2 O2 + 1,2-Dihydroxy-5-(Methylthio)Pent-1-En-3-One
- KEGG: 1,2-Dihydroxy-5-(methylthio)pent-1-en-3-one + Oxygen <=> 4-Methylthio-2-oxobutanoic acid + Formate
- MetaCyc: 1,2-dihydroxy-5-(methylsulfanyl)pent-1-en-3-one + dioxygen => H+ + 4-(methylsulfanyl)-2-oxobutanoate + formate
- Rhea: 1,2-dihydroxy-5-(methylsulfanyl)pent-1-en-3-one + O2 = 4-methylsulfanyl-2-oxobutanoate + formate + 2 H(+)
- VMH: O2 + 1,2-Dihydroxy-5-(Methylthio)Pent-1-En-3-One => h + Formate + 2-keto-4-methylthiobutyrate
- VMH: O2 + 1,2-Dihydroxy-5-(Methylthio)Pent-1-En-3-One => 2 h + Formate + 2-keto-4-methylthiobutyrate

Names: Acireductone dioxygenase; 1;2-dihydroxy-3-keto-5-methylthiopentene dioxygenase; 1 2 dihydroxy 3 keto 5 methylthiopentene dioxygenase 2 keto 4 methylthiobutyrate; 1, 2-Dihydroxy-5- (Methylthio)Pent-1-En-3-One:Oxygen Oxidoreductase (Formate-Forming); 1,2-dihydroxy-5-(methylthio)pent-1-en-3-one:oxygen oxidoreductase (formate-forming); acireductone dioxygenase (Fe(2+)-requiring)
EC numbers: 1.13.11.54 (acireductone dioxygenase (Fe(2+)-requiring))
Source identifiers: BiGG ACDO, BiGG ARD, BiGG ARD_1, BiGG DKMD2K, BiGG HMR_5389, KEGG R07364, MetaCyc R147-RXN, Rhea 24504, VMH DKMPPD2, VMH HMR_5389
MetaNetX MNXR198866
